MNXR150788: reaction in the MetaNetX namespace

Reaction: a reduced flavin (MNXM728238) + 30-hydroxy-11-oxo-beta-amyrin (MNXM734949) + O2 (MNXM735438) = an oxidized flavin (MNXM729100) + glycyrrhetaldehyde (MNXM741709) + 2 H2O (WATER)
Not balanced or not checked.
Compounds:
- a reduced flavin (MNXM728238; chebi:62787), C12H11N4O2*, charge 0, SMILES [*]N1C2=CC(C)=C(C)C=C2NC2=C1NC(=O)NC2=O
- 30-hydroxy-11-oxo-beta-amyrin (MNXM734949; metacycM:CPD-13670), C30H48O3, charge 0, SMILES CC1(C)C2CC[C@]3(C)C(C(=O)C=C4C5C[C@@](C)(CO)CC[C@]5(C)CC[C@]43C)[C@@]2(C)CC[C@@H]1O
- O2 (MNXM735438; chebi:15379), O2, charge 0, SMILES O=O
- an oxidized flavin (MNXM729100; chebi:60531), C12H8N4O2*, charge -1, SMILES [*]N1C2=CC(C)=C(C)C=C2N=C2C(=O)[N-]C(=O)N=C21
- glycyrrhetaldehyde (MNXM741709; metacycM:CPD-14485), C30H46O3, charge 0, SMILES CC1(C)C2CC[C@]3(C)C(C(=O)C=C4[C@@H]5C[C@@](C)(C=O)CC[C@]5(C)CC[C@]43C)[C@@]2(C)CC[C@@H]1O
- H2O (WATER; mnx:WATER), H2O, charge 0, SMILES [H]O[H]

The same reaction in each source database:
- MetaCyc RXN-13493: 30-hydroxy-11-oxo-beta-amyrin + a reduced [NADPH-hemoprotein reductase] + dioxygen => glycyrrhetaldehyde + an oxidized [NADPH-hemoprotein reductase] + 2 H2O
